Solute carrier family 1 member 4 (gene SLC1A4, UniProt A5HSH2, BMDBP01668)

Organism: Bos taurus
Type: enzyme
General function: Involved in neutral amino acid transmembrane transporte

Associated metabolites:
Malonic acid; trans-Aconitic acid